Automatic matches of the figure's words to Homo sapiens gene names (unchecked): BMP2, TLR4, IL6, HJV, TFR2, HFE, STAT3, SMAD5, SMAD1, SMAD4

Caption: Multifactorial regulation of hepcidin expression in hepatocytes. Hepcidin is regulated via multiple pathways. In inflammatory states, macrophages release interleukin-6 (IL-6), which activates the STAT3 pathway in hepatocytes, leading to production of hepcidin. Local iron stores induce nonhepatocyte liver cells to produce bone morphogenic protein 2 (BMP2) and BMP6, which stimulate BMP receptor I; this activates the s-mothers against decapentaplegic 1/5/8 (SMAD1/5/8) pathway, which in concert with SMAD4, translocates to the nucleus to induce hepcidin transcription. Increased systemic iron leads to presence of diferric transferrin compounds, which bind TfR1, disrupting its interaction with HFE, HFE complexing with TfR2, BMP receptor, or hemojuvelin (HJV), an iron-specific BMP coreceptor; this leads to potentiation of the BMP/SMAD1/5/8 signaling pathway and hepcidin transcription. BRE, TFIIB recognition element; LPS, lipopolysaccharide; SRE, serum response element.
Paper: New diagnostic tools for delineating iron status. Yelena Z. Ginzburg. Hematology Am Soc Hematol Educ Program. 2019 Dec 6;2019(1):327-336. PMC6913443, F2
Pathway figure: Multifactorial regulation of hepcidin expression in hepatocytes
